Possible Homo sapiens genes, matched automatically to the figure's text: NAGS, PROC

Caption: Structural mutations observed in ΔproA and ΔproB experiments analyzed in relation to ArgE underground activity. a Metabolic pathway maps related to ΔproA and ΔproB false positive cases. Both are involved in L-proline synthesis. Model simulations predict using an alternate pathway related to arginine and ornithine synthesis to rescue a proA/proB deficient E. coli strain. Mutations were observed in the coding regions of the metabolic genes argD and glnA. It is suggested that reduced flux through these enzymes increases flux through the ArgE associated underground activity, thus increasing production of L-proline and allowing for cell growth. b Mutation analysis in relation to the glutamine synthetase (GlnA) protein structure. An I-Tasser-predicted protein structure is provided [] and the amino acid residue associated with observed glnA mutations in the ΔproB populations are highlighted in red. Those residues associated with ligand binding based on the crystal structure of the Salmonella typhimurium GlnA enzyme [] are highlighted in blue. The mutations appear to be in buried regions of the homo-dodecameric enzyme at the interface of chain-chain interactions
Paper: Reframing gene essentiality in terms of adaptive flexibility. Gabriela I. Guzmán, et al. BMC Syst Biol. 2018;12:143. PMC6296033, F4
Pathway figure: Structural mutations observed in ΔproA and ΔproB experiments analyzed in relation to ArgE underground activity
